Possible Homo sapiens genes, matched automatically to the figure's text: CSF2RA, HMGB1, CSF3R, MIF, CXCL8, GPHA2, TEK, AREG, ADIPOQ, LAMB3, CSF3, DDR1, ANGPT2, DLL1, FGF2, CTSK, AVP, ERBB4, SMO, TSHR, DLL3, JAG1, FGFR3, LYN, LCK, AVPR2, BTK, KRT14, ABL2, PRKCD, GNAT1, SHC1, TRADD, CAV3, CAMK2A, DNM2, DAPP1, APPL1, NOTCH2, PRKCB, HRH1, SRC, CDK2, ITGB7, FURIN, CDK1, MAPK9, CDK3, ATG16L1, RPS6KA1, BCR, NOD2, NOTCH1, FES, PIM1, CDK6, PIM2, EZR, NOD1, SKP2, PRC1, MAPK14, PRKACA, RAB33B, MAP3K5, CLTCL1, CHEK1, BCOR, DAPK3, AKT2, ATG12, RPS6KA3, HDAC3, ANPEP, MBP, CAMK4, HDAC1, CAMK1, UHMK1, GSK3B, HDAC5, PRKD1, BCL6, SPHK1, FHL2, CAST, SKP1, MAPT, CDK5, EEF2K, STMN1, MAP2K6, TP53, RHOA, ATM, NME2, AR, GSK3A, CTNNB1, ARHGEF25, RAC1, MDFI, ZNF692, RIPK1, MEOX1, HOXC6, MYOD1, RELA, MYF5, PAX1, ELF3, YAP1, MYOG, PAX3

Caption: Pathway signaling network generated from the top-ranking 1000 DM promoters.
Paper: Epigenome-wide analysis of common warts reveals aberrant promoter methylation. Laith N. AL-Eitan, et al. Int J Med Sci. 2020;17(2):191-206. PMC6990892, Figure 12
Pathway figure: Pathway signaling network generated from the top-ranking 1000 DM promoters
